Curated chemical-gene interactions, Comparative Toxicogenomics Database (part 1 of 12)
Organism: Mus musculus

The compound results in increased expression of protein:
- Aacs, Abca6, Abcb1b, Abcf2, Abhd6, Abitram, Acaa1a, Acaa2, Acadl, Acads, Acadsb, Acot13, Acot9, Acp1, Agpat4, Agps, Ahsa2, Aimp2, Ak6, Aldh18a1, Aldh1l2, Aldh2, Aldh3a2, Aldh4a1, Alg14, Alg8, Amfr, Anp32e, Ap3m1, Aprt, Arf1, Arf4, Arf5, Arfgef1, Arhgef2, Arl1, Arl2, Arl6, Arl8b, Asph, Ass1, Atg101, Atl2, Atl3, Atp13a1, Atp2a2, Atp5f1c, Atpaf2, Bag2, Bag6, Bax, Bri3bp, Bscl2, Cad, Capns1, Carhsp1, Casp1, Casp9, Cbr2, Cbr3, Ccdc88b, Cd74, Cdk5rap3, Cdk6, Cfap36, Chchd3, Chp1, Ciao2b, Cisd2, Clcn5, Clcn7, Clic1, Commd3, Commd7, Commd8, Comtd1, Crabp2, Cs, Cyb5r1, Cyb5r3, Cyp51, Dars1, Dcakd, Dclk1, Dctn3, Dctn5, Dcun1d5, Ddost, Derl1, Dhcr7, Dhfr, Dhrs1, Dhrs4, Dhrs7, Dlat, Dlst, Dnaaf5, Dnaja1, Dnajb11, Dnajb9, Dnm2, Dpm1, Dtymk, Dusp3, Eci2, Edc4, Eef1a1, Eef1e1, Ehbp1l1, Ei24, Eif4a1, Elovl1, Elovl5, Elovl6, Emc2, Epb41l2, Erlin2, Ermp1, Etfa, Etfb, Ethe1, Faim, Far1, Fkbp5, Fth1, G6pc3, Gapvd1, Glrx5, Gnpnat1, Gpd1l, Gphr, Gpx1, Gpx4, Grpel2, Gsto1, Gstp1, Gtf2b, H13, H2-D1, H2-K1, H2-M10.1, Hacd2, Hadhb, Hccs, Hibadh, Hint2, Hs1bp3, Hsd17b12, Hsd17b4, Hsd17b7 (PMID 25505154)
- Hspa4l, Hspa5, Hspa9, Hspb8, Hyou1, Idh2, Idh3a, Idh3b, Ift22, Ift27, Igf2bp2, Igf2bp3, Irgm1, Isoc1, Ivd, Lclat1, Ldah, Lman2, Lmf2, Lonp1, Lpcat3, Lxn, Lyrm4, Map2k2, Map2k3, Marchf5, Mboat7, Mecr, Mpst, Msh2, Mtch2, Mthfd1l, Mtx1, Myg1, Ncaph, Ndc1, Ndufaf3, Nedd4, Nmral1, Nr3c1, Nras, Nt5c3, Ntpcr, Nubp2, Nudcd2, Ogdh, Ogfr, Ormdl2, Ormdl3, Pak2, Pbdc1, Pck2, Pdha1, Pdhb, Pdhx, Pfkp, Pgpep1, Pigu, Pip4k2c, Pip4p2, Pkd2, Pla2g4a, Plxnb2, Pmvk, Poldip2, Pomp, Por, Ppp2r5d, Preb, Prkar2b, Prorsd1, Prpsap1, Psma5, Psmd10, Psmd12, Psmd14, Ptges3, Ptpmt1, Ptpn1, Ptrh2, Pus1, Pxmp4, Pycr2, Qars1, Rab10, Rab11a, Rab11b, Rab14, Rab18, Rab1a, Rab20, Rab21, Rab23, Rab2a, Rab2b, Rab30, Rab31, Rab32, Rab33b, Rab3d, Rab43, Rab4b, Rab5b, Rab5c, Rab6a, Rab7, Rab8a, Rab8b, Rab9, Ranbp3, Rap1a, Rap1b, Rdh11, Rdh13, Rhoa, Rhoc, Rhot1, Ripk3, Rnf185, Rnh1, Rpa2, Rpa3, Rraga, Rtca, Rtn3, Samd4, Sar1a, Sbf1, Scd2, Scp2, Sdf2l1, Sdr39u1, Sec11a, Sec22b, Sec31a, Selenot, Serpinh1, Sh3pxd2b, Shmt2, Sigmar1, Slc12a7, Slc25a4, Slc25a40, Slc25a5, Slc27a3, Slc27a4, Slc30a6, Snx10, Snx24, Snx3 (PMID 25505154)
- Snx4, Spc25, Spryd4, Sqor, Sqstm1, Srd5a3, Srp19, Srp68, Srp72, Srprb, Stambpl1, Stat3, Stbd1, Stoml2, Strip1, Stt3a, Stt3b, Sucla2, Suclg1, Suclg2, Surf4, S2bpcox16, Taco1, Tap1, Tap2, Tapbp, Tax1bp3, Tbata, Tecr, Tex264, Tex30, Tigar, Timm22, Timm44, Tmed10, Tmed5, Tmem109, Tmem11, Tmem135, Vma12, Tmem263, Tmem33, Tmem41b, Tmem70, Tmx1, Tnpo1, Tomm34, Tomm70a, Tor1b, Trabd, Tram1, Trap1, Trappc3, Trappc5, Tsen15, Tsfm, Ttc9c, Tuba1a, Tuba1c, Tuba4a, Tubb4b, Tubb5, Tubb6, Tufm, Txnl1, Ube2v1, Unc119b, Uros, Use1, Vps25, Vps26c, Vps29, Wars1, Wfs1, Xpo5, Yif1a, Yif1b, Yipf5 (PMID 25505154)
- Ar, Esr2, Igf1r (PMID 17675339)
- Atp5f1a, Sdhb, Uqcrc2 (PMID 25394648)
- Bcl2, Esrra, Sod1 (PMID 23090186)
- Cdh2, Ctnnd1, Myog (PMID 24330398)
- Cox4i1, Ndufb8, Uqcrc1 (PMID 24041027)
- Pon1, Ppara, Sirt1 (PMID 18930334)
- Adipoq, Gstk1 (PMID 20980258)
- C3, Hmox1 (PMID 25954969)
- Cat, Gsr (PMID 25952010)
- Cdkn1a, Trp53 (PMID 15122319)
- Cycs, Prdm16 (PMID 25761413)
- Fas, Fasl (PMID 17872969)
- Hgf, Mki67 (PMID 22086758)
- Itgam, Ly6g (PMID 21807089)
- Mmp2, Vegfa (PMID 18572362)
- Nrf1, Ucp1 (PMID 20561979)
- Pdx1, Pparg (PMID 24036142)
- Adam10 (PMID 23129026)
- Bcl2l11 (PMID 20026400)
- Bdnf (PMID 24125781)
- Ccnd1 (PMID 25956474)
- Cd4 (PMID 17690738)
- Cdkn1b (PMID 21980390)
- Cyp1a1 (PMID 26947597)
- Diablo (PMID 15837718)
- Gclc (PMID 36584933)
- Gja1 (PMID 24449132)
- Il10 (PMID 21340626)
- Il2 (PMID 20730501)
- Inpp4a (PMID 22986054)
- Kcnj11 (PMID 24498880)
- Kl (PMID 24911970)
- Mdm2 (PMID 11245472)
- Nos3 (PMID 20675566)
- Pnpla2 (PMID 24817795)
- Ppargc1a (PMID 22610192)
- Prdx2 (PMID 23975182)
- Rab7 (PMID 24889822)
- Sarm1 (PMID 24478430)
- Sod2 (PMID 20542495)

The compound results in decreased expression of protein:
- Abcf1, Acin1, Actn1, Actn4, Actr3, Ahnak, Aif1l, Akap8, Aldoa, Alyref, Anapc16, Anxa1, Ap2a1, Ap2a2, Ap2b1, Api5, Apob, Apom, Arpc1b, Arpc4, Arpc5, Arpc5l, Atox1, Atp5if1, Bcas2, Btf3, Btf3l4, Bud31, Bysl, Caprin1, Capza2, Capzb, Ccdc12, Ccdc137, Ccnk, Cd44, Cdc27, Cdc5l, Cfl2, Chaf1a, Chchd2, Cnbp, Cox4i1, Cox5a, Cpsf1, Csrp1, Cstf1, Ctdspl2, Cttn, Cycs, Dcps, Ddx1, Ddx10, Ddx17, Ddx18, Ddx21, Ddx23, Ddx27, Ddx42, Ddx50, Ddx54, Ddx55, Dek, Dhx15, Dhx16, Dhx9, Dnmt1, Eed, Eftud2, Eif1, Eif4b, Eif6, Eloa, Eps8, Ewsr1, Exosc1, Exosc10, Exosc6, Exosc7, Ezh2, Fkbp3, Ghitm, Glipr2, Gnb1, Gnl2, Gpc1, Hdgfl2, Hmga2, Hnrnpa1, Hnrnpa2b1, Hnrnpa3, Hnrnpab, Hnrnpd, Hnrnpdl, Hnrnpk, Hnrnpr, Hnrnpul2, Ik, Ilf2, Ilf3, Incenp, Ints2, Ints3, Ints4, Ints5, Ints6, Ints7, Ints8, Iws1, Jdp2, Kansl3, Khsrp, Kpnb1, Kri1, Krr1, Krt76, Lcn2, Ldhb, Lima1, Lsm3, Lsm8, Lyar, Maff, Matr3, Max, Mbd1, Mbd3, Mcm6, Med24, Metap2, Mga, Mki67, Morc3, Morf4l1, Mphosph10, Mre11a, Mrto4, Mtrex, Naca, Nbn, Ncbp1, Nucleolin, Ncoa5, Ndufs6, Nfix, Nme1, Noc2l, Noc3l, Nol11, Nol12 (PMID 25505154)
- Nolc1, Nom1, Nop16, Ntmt1, Nudt16l1, Nufip2, Numa1, Nup98, Nvl, Orc1, Paf1, Parn, Pdcd11, Pebp1, Phf5a, Pinx1, Plec, Poldip3, Polr1h, Polr2b, Polr2d, Polr2g, Polr2i, Ppan, Ppif, Ppp1ca, Ppp1r10, Pqbp1, Prkca, Prpf3, Prpf6, Prpf8, Psip1, Psmb5, Psmb7, Psmb8, Ptma, Pwp1, Pwp2, Rad18, Rangap1, Rbm15, Rbm19, Rbm22, Rbm25, Rbm28, Rbm3, Rbm34, Rbm5, Rbm8a, Rnf6, Rpf2, Rpl39, Rprd1b, Rprd2, Rps19, Rps19bp1, Rps21, Rrbp1, Rrp1, Rrp1b, Rsbn1l, Sarnp, Scaf1, Scaf11, Septin11, Serpinc1, Sf3a1, Sf3b1, Sf3b3, Sf3b5, Sf3b6, Sfpq, Smarca4, Smarca5, Smarcb1, Smarce1, Smc3, Smc6, Smndc1, Smu1, Snap23, Snrnp200, Snrpa, Snrpa1, Snrpb2, Snrpd2, Snrpd3, Snrpe, Sod1, Sod2, Sp1, Spp2, Sri, Srrm2, Srrt, Srsf1, Srsf10, Srsf11, Srsf5, Strbp, Sumo1, Suz12, Syne3, Taf15, Tagln2, Tbca, Tcof1, Tfap4, Thoc1, Timm13, Tkt, Tmpo, Top1, Top2a, Top2b, Tpm3, Tpm4, Tpr, Tpx2, Tra2b, Twist2, Ube2l3, Uhrf1, Utp11, Vcl, Wbp11, Wdr43, Xab2, Xpo1, Ybx1, Ybx3, Ywhae, Ywhag, Ywhah, Ywhaz, Zc3h14, Zfp62, Zfp740, Zfp91, Zfr (PMID 25505154)
- Bad, Bcl2l1, Ccl11, Ccl2, Ccl3, Ccl5, Cflar, Diablo, Il9, Tnf (PMID 17872969)
- Ccnd1, Ccnd2, Cdk2, Cdk4, Cdk6, Pcna (PMID 15122319)
- Cd69, Cxcl10, Cxcr3, Il1b, Saa (PMID 21807089)
- Cdkn1a, Cdkn2c, Fabp4, Ppargc1a (PMID 23525482)
- Ifna, Il13, Il2ra, Il4 (PMID 22962611)
- Bax, Srebf1, Tgfb1 (PMID 23090186)
- Irs1, Pparg, Slc2a4 (PMID 18555852)
- Axin2, T (PMID 22935447)
- Ccna2, Cebpa (PMID 22935344)
- Cd80, Cd86 (PMID 14996416)
- Hif1a, Slc2a1 (PMID 24221993)
- Icam1, Vcam1 (PMID 18611391)
- Ifng, Il2 (PMID 16256029)
- Myd88, Tlr4 (PMID 24818579)
- Myf5, Myod1 (PMID 24330398)
- Pck1, Rela (PMID 19819963)
- Acta2 (PMID 27345520)
- Agtr1a (PMID 18420994)
- Alox12 (PMID 25116358)
- Alox5 (PMID 23751068)
- App (PMID 22118570)
- Bcl2 (PMID 15637762)
- Bdnf (PMID 23105098)
- Birc5 (PMID 22137261)
- Ccr6 (PMID 21340626)
- Cebpb (PMID 24036142)
- Cxcl15 (PMID 18826146)
- Cybb (PMID 19478208)
- Cyp1a1 (PMID 26204831)
- Ep300 (PMID 23297412)
- Fshb (PMID 21679764)
- Gli1 (PMID 20395211)
- Igf1 (PMID 17086191)
- Il5 (PMID 22986054)
- Il6 (PMID 19063842)
- INS (PMID 21945106)
- Lep (PMID 24812660)
- Lgr5 (PMID 25280562)
- Ncf1 (PMID 25140191)
- Nfe2l2 (PMID 22610192)
- Nos2 (PMID 10370867)
- Olr1 (PMID 20940732)
- Ptgs1 (PMID 19066340)
- Ptgs2 (PMID 15688382)
- Slc9a1 (PMID 18951995)
- Ticam1 (PMID 21937650)
- Trp53 (PMID 16369916)
- Txnip (PMID 20195491)
- Txnrd1 (PMID 25952010)
- Vasp (PMID 25936796)
- Vegfa (PMID 24818384)

The compound results in increased expression of mRNA:
- Acads, Acsl5, Ak2, Aldh4a1, Apbb1, Apoe, Atox1, Atp2a3, Atp5f1e, Atp5mc1, Atp5mc2, Atp5me, Atp5mg, Atp5pb, Atp5po, Atp6v1f, Auh, Bace2, Bad, Bcat2, Bcs1l, Bex3, Casp8, Cln3, Coq7, Cox4i2, Cox6a1, Cox6b1, Cox7a1, Cox7a2, Cox7b, Cox8a, Cryz, Cryzl1, Cyb5a, Cyba, Cyc1, Cycs, Cyp27a1, Cyp2e1, Dbt, Dctn6, Dguok, Dhodh, Eci1, Emc8, Etfb, Fas, Foxo3, Gcat, Gpx4, Gsto1, Gstz1, Hax1, Hdac1, Hk1, Hmgcs2, Hspd1, Hspe1, Htra2, Idh3b, Ivns1abp, Maob, Mapt, Mccc1, Mcee, Mpst, Mrpl11, Mrpl12, Mrpl13, Mrpl15, Mrpl16, Mrpl19, Mrpl20, Mrpl22, Mrpl24, Mrpl27, Mrpl3, Mrpl33, Mrpl34, Mrpl36, Mrpl4, Mrpl40, Mrpl44, Mrpl46, Mrpl48, Mrpl49, Mrps11, Mrps12, Mrps15, Mrps16, Mrps17, Mrps18a, Mrps18b, Mrps18c, Mrps2, Mrps27, Mrps28, Mrps31, Mrps33, Mrps7, Mtch2, Mterf1a, Mthfd2, Ndufa1, Ndufa2, Ndufa3, Ndufa5, Ndufa6, Ndufa7, Ndufb3, Ndufb4, Ndufb5, Ndufb7, Ndufb9, Ndufc1, Ndufs3, Ndufs4, Ndufs5, Nme4, Pccb, Pin4, Pink1, Pmpcb, Polr2e, Polr2g, Polr2i, Polr2j, Polr2k, Ppid, Rpl3, Rplp2, Rps3a1, Scp2, Sdhb, Sdhd, Sec61g, Slc25a11, Slc25a19, Slc25a22, Slc25a37, Stard3, Surf1, Tfb1m, Timm10, Timm13, Timm8a1, Timm8b, Tomm22, Tomm7 (PMID 22610192)
- Tspo, Txn2, Ube2g2, Uqcr11, Uqcrb, Uqcrh, Uros, Vdac3 (PMID 22610192)
- Birc5, Ccnd1, Ccng1, Cflar, Ctsd, Egr1, Gadd45a, Mad2l1, Mcl1, Mdm2, Odc1 (PMID 16081268)
- Cat, Cybb, Gch1, Gpx1, Nox4, Sod1, Sod2, Sod3 (PMID 20610621)
- Cryab, F13a1, Mir101a, Mir1902, Mir1983, Mir221, Mir30e, Mir96 (PMID 25280562)
- Cidea, Elovl3, Prdm16, Tbx1, Tmem26, Tnfrsf9 (PMID 25761413)
- Acadm, Adipor1, Adipor2, Cpt1a, Sirt1 (PMID 18755807)
- Atp5f1a, Cox5b, Gabpa, Ndufs8, Uqcrc1 (PMID 34216621)
- Ccl7, Dsc2, Inhba, Lifr, Tsg101 (PMID 11588890)
- Ddit3, Foxo1, Klf2, Sirt2 (PMID 25338179)
- Atg5, Map1lc3b, Pik3c3 (PMID 24095927)
- Atp5mc3, Cox5a, Ndufb8 (PMID 17112576)
- Bcl2l1, Gadd45b, Igf1r (PMID 23525482)
- Clu, Mir137, Ngfr (PMID 25505154)
- Esrra, Ucp1, Ucp2 (PMID 19934007)
- Il6, Tnfrsf11b, Tnfsf11 (PMID 16813520)
- Mfn2, Ppargc1a, Tfam (PMID 17438283)
- Aldh1a2, Cyp26a1 (PMID 29990529)
- Apln, Nampt (PMID 23717508)
- Arg1, Mrc1 (PMID 23832548)
- Csrp3, Myog (PMID 22975027)
- Fis1, Mfn1 (PMID 21224254)
- Gclm, Nqo1 (PMID 25808216)
- Mir101b, Mir455 (PMID 24817032)
- Pdk4, Ucp3 (PMID 18657603)
- Adipoq (PMID 22309033)
- Ahr (PMID 21493753)
- Bax (PMID 15637762)
- Bcl2 (PMID 18819863)
- Bdnf (PMID 24125781)
- Bmp2 (PMID 17513867)
- Cdkn1a (PMID 16369916)
- Chrm2 (PMID 21937650)
- mt-Co2 (PMID 21109418)
- Cyp7a1 (PMID 22607622)
- Gclc (PMID 21520053)
- Gja1 (PMID 24449132)
- Gstk1 (PMID 20980258)
- Hgf (PMID 22086758)
- Hmox1 (PMID 23942037)
- Ifng (PMID 30165701)
- Il10 (PMID 21340626)
- Kl (PMID 24911970)
- Lipe (PMID 25140191)
- Myh6 (PMID 18192211)
- Nos2 (PMID 12003803)
- Nos3 (PMID 20067468)
- Nrf1 (PMID 24041027)
- Pnpla2 (PMID 22945685)
- Pon1 (PMID 18930334)
- Ppara (PMID 24817795)
- Prdx2 (PMID 23975182)
- Rab7 (PMID 24889822)
- Tnf (PMID 10086329)
- Tyr (PMID 21071833)
- Utrn (PMID 22795790)

The compound results in decreased expression of mRNA:
- Actn2, Adcy9, Adrb1, Atp1a1, Atp1b1, Atp1b3, Atp2a2, Cacna1c, Cacna2d1, Dag1, Dmd, Dsg2, Gja1, Gnas, Irs1, Itga3, Itgb1, Lmna, Mapk1, Mef2c, Myh6, Myl2, Nedd4l, Nfe2l2, Nherf2, Pdpk1, Pik3r1, Pkp2, Pln, Prkaa2, Prkacb, Prkx, Ryr2, Sgcb, Slc8a1, Tnnc1, Tnnt2, Tpm4, Ttn (PMID 22610192)
- Ccna2, Cebpa, Egfr, Fgf10, Fgf7, Fgfr3, Hipk2, Igf1, pc, Sirt3, Sirt4, Sirt5 (PMID 23525482)
- Acta1, Col3a1, Mmp2, Myh7, Nppa, Nppb, Timp2, Timp3, Timp4 (PMID 25394648)
- Cxcl5, Fcer1a, Gzmb, Mcpt1, Mcpt2, Mcpt4, Rgs13 (PMID 25280562)
- C1qa, C4b, Csprs, Cxcl14, Pah, Skap2 (PMID 19555370)
- Adig, Bmp2, Cdk4, Fgf2, Klf15 (PMID 25338179)
- Fgf8, Hoxb9, Hoxc6, Tbx6, Wnt3a (PMID 29990529)
- Acaca, Fasn, Gpam, Scd1 (PMID 18755807)
- Cd80, Cd86, Gata3, Tbx21 (PMID 22962611)
- Nrip1, Rbp4, Retn, Slc2a4 (PMID 21109418)
- Aldh1b1, Apoa4, Fdft1 (PMID 18930334)
- Axin2, Edn1, Myc (PMID 22935447)
- Ccnb1, Ccne1, Ccnf (PMID 24330398)
- Ccnd1, Ccnd2, Tfdp1 (PMID 11588890)
- Cxcl10, Cxcl9, Nos2 (PMID 21189227)
- Cyc1, Nrf1, Ppargc1a (PMID 21270273)
- Ikbkb, Nfkbia, Pck1 (PMID 19819963)
- Il1b, Ptgs2, Tnf (PMID 18549505)
- Il4, Il5, Ltc4s (PMID 23751068)
- Col1a1, Timp1 (PMID 22086758)
- Cybb, Nox1 (PMID 24322615)
- Fabp4, Pparg (PMID 16813520)
- Ifng, Il2 (PMID 16256029)
- Mir20b, Srf (PMID 22975027)
- Nr1h3, Srebf1 (PMID 22659145)
- Acta2 (PMID 27345520)
- Bax (PMID 18819863)
- Bcl2 (PMID 15637762)
- Birc5 (PMID 15837718)
- Ccr6 (PMID 21340626)
- Cd72 (PMID 20730501)
- Cdk5r1 (PMID 21736731)
- Cdkn1a (PMID 23293221)
- Cebpb (PMID 22945685)
- Col1a2 (PMID 24782617)
- Cxcl15 (PMID 18826146)
- Cyp1a1 (PMID 20715097)
- Fshb (PMID 21679764)
- Gli1 (PMID 20395211)
- Il6 (PMID 17630201)
- Lcat (PMID 19028542)
- Lep (PMID 23717508)
- Lpl (PMID 18555852)
- Mmp9 (PMID 16304905)
- Nox3 (PMID 20675566)
- Nox4 (PMID 23124026)
- Olr1 (PMID 20940732)
- Ptgs1 (PMID 19066340)
- Slc9a1 (PMID 18951995)
- Star (PMID 17332522)
- Tlr3 (PMID 21937650)
- Vegfa (PMID 24818384)

The compound results in decreased activity of protein:
- Cyp1a1, Cyp1a2, Cyp1b1, Cyp2a4, Cyp2b10, Cyp2c29, Cyp2d22, Cyp2e1, Cyp3a11 (PMID 18420780)
- Casp3, Casp6, Casp9 (PMID 20940732)
- Prkaa1, Prkaa2 (PMID 19934007)
- Ptgs1, Ptgs2 (PMID 11962253)
- Casp7 (PMID 23227865)
- Cdk5 (PMID 21736731)
- Fgf2 (PMID 16675471)
- Hmgcr (PMID 18611391)
- Hsd11b1 (PMID 23814014)
- Nfe2l2 (PMID 30114225)
- Rela (PMID 20675566)

The compound results in increased activity of protein:
- Casp3, Casp6, Casp9 (PMID 37482209)
- Mapk1, Mapk3 (PMID 21679764)
- Mapk8, Mapk9 (PMID 11933078)
- Ahr (PMID 17869316)
- Cftr (PMID 24282612)
- Kcnj11 (PMID 24498880)
- Mpo (PMID 19066340)
- Nfe2l2 (PMID 16322078)
- Nqo1 (PMID 12628514)
- Nr1h3 (PMID 22607622)
- Nr1i3 (PMID 21821919)
- Ppargc1a (PMID 17086191)
- Prkaa1 (PMID 24756886)
- Sirt1 (PMID 17112576)
- Sod1 (PMID 21454355)
- Sod2 (PMID 21270273)
- Stat5b (PMID 30114225)
- Trp53 (PMID 12687016)

The compound results in decreased phosphorylation of protein:
- Akt1s1, Eif4b, Rps6kb1 (PMID 24304514)
- Akt1, Foxo3 (PMID 21980390)
- Mapk1, Mapk3 (PMID 17675339)
- Smad2, Smad3 (PMID 21679764)
- Src, Stat3 (PMID 26138072)
- Eif4ebp1 (PMID 26223300)
- Foxo1 (PMID 20980258)
- Irf3 (PMID 22118570)
- Irs1 (PMID 22935344)
- Mapt (PMID 23129026)
- Mtor (PMID 20851890)
- Nfkbia (PMID 19940103)
- Rb1 (PMID 23525482)
- Rela (PMID 20188786)

The compound results in increased phosphorylation of protein:
- Acaca, Prkaa1, Prkaa2 (PMID 17438283)
- Mapk1, Mapk3 (PMID 24125781)
- Mtor, Pten (PMID 22363816)
- Foxo1 (PMID 24534773)
- Gsk3b (PMID 22180358)
- Irs1 (PMID 22309033)
- Nos3 (PMID 19478208)
- Prkar2a (PMID 25943029)
- Sirt1 (PMID 24296261)
- Stat3 (PMID 21342247)

The compound affects the expression of protein:
- Ccng1, Cdkn1a, Mdm2, Rb1 (PMID 16369916)
- Ifng, Il10, Il4, Il6 (PMID 20730501)
- Ep300, Sirt1 (PMID 24254769)
- Alb (PMID 31116951)
- Il2 (PMID 14996416)
- Nqo1 (PMID 25952010)

The compound analog results in decreased expression of mRNA:
- Ccl2, Ccl5, Csf1, Csf2, Csf3, Il1a, Tgfb1 (PMID 15652768)
- Pparg, Retn (PMID 23748787)
- Nos2 (PMID 19066340)
- Ptgs2 (PMID 16114095)

The compound results in decreased secretion of protein:
- Ccl2, Cxcl2 (PMID 23514766)
- Il6, Ptgs2 (PMID 24818579)
- Adipoq (PMID 17452443)
- Alb (PMID 21270273)
- Ins1 (PMID 25440059)
- Lep (PMID 23717508)
- Tnf (PMID 17938187)

The compound results in decreased expression of protein modified form:
- App (PMID 20080969)
- Braf (PMID 25280562)
- Casp3 (PMID 25891866)
- Ppargc1a (PMID 23090186)
- Ptk2 (PMID 24659233)
- Rela (PMID 19819963)
- Rps6kb1 (PMID 21224254)
- Stat3 (PMID 19063842)

The compound analog results in increased expression of mRNA:
- Il1b, Il6, Irf1, Tnf (PMID 15652768)
- Nos3, Ptgs1, Ptgs2 (PMID 19066340)

The compound analog results in decreased expression of protein:
- Nfkb1, Ripk1 (PMID 15652768)
- Acaca (PMID 24779192)
- Nos2 (PMID 19066340)
- Ptgs2 (PMID 16114095)

The compound results in increased expression of:
- Ppargc1a, Sirt1 (PMID 21224254)
- Sod2, Spp1 (PMID 19656070)
- Angptl4 (PMID 24722352)

The compound affects the expression of mRNA:
- Aox1, Ephx1 (PMID 23525482)
- Rb1, Trp53 (PMID 16369916)
- Mir539 (PMID 23736827)

The compound affects the localization of protein:
- Bax (PMID 20940732)
- Cycs (PMID 17872969)
- Nfe2l2 (PMID 36584933)
- Rac2 (PMID 37482209)
- Slc2a4 (PMID 22569348)

The compound metabolite results in decreased expression of mRNA:
- Cebpa, Cebpb, Lpl, Pparg (PMID 22945685)
- Lep (PMID 23717508)

The compound results in increased cleavage of protein:
- Casp3, Casp8, Casp9 (PMID 17872969)
- Parp1 (PMID 16675471)

The compound results in increased secretion of protein:
- Il1b, Il6 (PMID 17690738)
- Il10 (PMID 25576658)
- Tnf (PMID 10086329)

The compound results in decreased acetylation of protein:
- Ppargc1a, Trp53 (PMID 17581637)
- Jun (PMID 24073240)
- Smad3 (PMID 20651248)

The compound analog results in increased expression of protein:
- Nos3, Ptgs1, Ptgs2 (PMID 19066340)
- Nfkbia (PMID 15652768)

The compound metabolite results in increased expression of mRNA:
- Adipoq, Apln, Nampt (PMID 23717508)

The compound results in decreased susceptibility to protein:
- Ccl20 (PMID 21340626)
- Igf1 (PMID 24782617)
- Tnf (PMID 21736731)

The compound analog results in decreased activity of protein:
- Cyp1a2, Cyp2e1 (PMID 16684708)
- Mpo (PMID 19066340)

The compound results in decreased expression of:
- Erbb2 (PMID 15688416)
- Nos2 (PMID 21945106)
- Vcam1 (PMID 24617573)

The compound affects the phosphorylation of protein:
- Gsk3b (PMID 24254769)
- Irs1 (PMID 20188786)

The compound affects the expression of protein modified form:
- Mapk1, Mapk3 (PMID 22878646)

The compound results in increased expression of protein modified form:
- Mapk1, Mapk3 (PMID 24330398)

The compound binds to protein:
- Abcc9 (PMID 17138562)

The compound results in decreased secretion of protein mutant form:
- App (PMID 16162502)

The compound results in increased stability of protein:
- Ctnnb1 (PMID 20542495)

The compound results in decreased susceptibility to gene mutant form:
- Fancd2 (PMID 22628295)

The compound analog results in decreased expression of:
- Icam1 (PMID 15652768)

The compound results in increased susceptibility to protein:
- INS (PMID 21945106)

The compound results in decreased expression of protein mutant form:
- Kras (PMID 25280562)

The compound metabolite results in decreased secretion of protein:
- Lep (PMID 23717508)

The compound results in decreased degradation of protein:
- Nfkbia (PMID 21945106)

The compound deficiency affects the activity of protein:
- Nos3 (PMID 20610621)

The compound analog results in increased activity of protein:
- Nqo1 (PMID 17316918)

The compound results in increased ADP-ribosylation of protein:
- Parp1 (PMID 25533949)

The compound affects the activity of protein:
- Pparg (PMID 23525482)

The compound results in increased oxidation of protein:
- Prkg1 (PMID 31116951)

The compound results in decreased activity of protein mutant form:
- Sod1 (PMID 17581637)

The compound results in decreased metabolism of protein:
- Sod2 (PMID 21270273)

The compound results in increased acetylation of protein:
- Trp53 (PMID 25533949)

Interactions in context:
- [the compound co-treated with HMGB1 protein] results in increased expression of ABCC5 mRNA (PMID 25979658)
- the compound inhibits the reaction [Glyburide binds to ABCC9 protein] (PMID 17138562)
- the compound inhibits the reaction [titanium dioxide results in increased expression of ABCD2 mRNA] (PMID 31298478)
- ABCG2 protein results in increased transport of the compound metabolite (PMID 19114588)
- the compound inhibits the reaction [potassium oxonate results in increased expression of ABCG2 protein] (PMID 22865646)
- the compound inhibits the reaction [titanium dioxide results in increased expression of ABTB2 mRNA] (PMID 31298478)
- [the compound co-treated with Dietary Fats] results in decreased expression of ACACA mRNA (PMID 24985011)
- the compound inhibits the reaction [Ethanol results in increased expression of ACACA mRNA] (PMID 18755807)
- the compound inhibits the reaction [Lipopolysaccharides results in increased phosphorylation of ACACA protein] (PMID 22025971)
- STK11 protein promotes the reaction [the compound results in increased phosphorylation of ACACA protein] (PMID 17438283)
- [T0901317 co-treated with the compound] results in increased phosphorylation of ACACA protein (PMID 23591747)
- [the compound co-treated with Dietary Fats] results in increased expression of ACADM mRNA (PMID 26423427)
- SIRT1 protein promotes the reaction [the compound results in increased expression of ACADM mRNA] (PMID 19934007)
- [Hyaluronic Acid co-treated with the compound] results in increased expression of ACAN mRNA (PMID 23595953)
- the compound affects the reaction [Dietary Fats affects the activity of ACE protein] (PMID 27260466)
- the compound affects the reaction [Dietary Fats affects the expression of ACE mRNA] (PMID 27260466)
- Hexachlorocyclohexane inhibits the reaction [[the compound co-treated with Ascorbic Acid co-treated with Thioctic Acid co-treated with Vitamin E] results in increased activity of ACHE protein] (PMID 20663516)
- [the compound co-treated with Ascorbic Acid co-treated with Thioctic Acid co-treated with Vitamin E] results in increased activity of ACHE protein (PMID 20663516)
- the compound inhibits the reaction [titanium dioxide results in increased expression of ACNAT2 mRNA] (PMID 31298478)
- the compound inhibits the reaction [Acrolein results in increased expression of ACSL4 protein] (PMID 34813903)
- the compound inhibits the reaction [DMD gene mutant form results in increased expression of ACTA2 mRNA] (PMID 23297412)
- the compound inhibits the reaction [lipopolysaccharide, Escherichia coli O111 B4 results in increased expression of ACTA2 protein] (PMID 25234611)
- the compound inhibits the reaction [Dextran Sulfate results in increased expression of ADAM17 mRNA] (PMID 24548422)
- dorsomorphin inhibits the reaction [the compound results in increased expression of ADIPOQ protein] (PMID 20980258)
- ERO1A protein inhibits the reaction [the compound results in decreased secretion of ADIPOQ protein] (PMID 17452443)
- [Ethanol co-treated with the compound] results in increased expression of ADIPOQ protein (PMID 18755807)
- FOXO1 protein affects the reaction [the compound results in increased expression of ADIPOQ protein] (PMID 20980258)
- GSTK1 protein affects the reaction [the compound promotes the reaction [ADIPOQ protein binds to ADIPOQ protein]] (PMID 20980258)
- GSTK1 protein affects the reaction [the compound results in increased expression of ADIPOQ protein] (PMID 20980258)
- the compound inhibits the reaction [Dietary Fats results in decreased expression of ADIPOQ mRNA] (PMID 23748787)
- the compound inhibits the reaction [Ethanol results in decreased expression of ADIPOQ mRNA] (PMID 18755807)
- the compound inhibits the reaction [stearic acid results in decreased expression of ADIPOQ mRNA] (PMID 17374693)
- the compound inhibits the reaction [TNF protein results in decreased expression of ADIPOQ mRNA] (PMID 17967414)
- the compound inhibits the reaction [TNF protein results in decreased secretion of ADIPOQ protein] (PMID 17967414)
- the compound promotes the reaction [ADIPOQ protein binds to ADIPOQ protein] (PMID 20980258)
- Ethanol promotes the reaction [the compound results in increased expression of ADIPOR1 mRNA] (PMID 18755807)
- the compound affects the reaction [sodium arsenate affects the expression of AFP protein] (PMID 37797956)
- dorsomorphin inhibits the reaction [the compound inhibits the reaction [AGT protein results in increased activity of RHOA protein]] (PMID 24965170)
- dorsomorphin inhibits the reaction [the compound inhibits the reaction [AGT protein results in increased phosphorylation of PPP1R12A protein]] (PMID 24965170)
- [the compound co-treated with Dietary Fats] results in decreased expression of AGT mRNA (PMID 27260466)
- the compound inhibits the reaction [AGT protein modified form results in increased expression of NPPA mRNA] (PMID 25394677)
- the compound inhibits the reaction [AGT protein modified form results in increased expression of RCAN1 mRNA] (PMID 25394677)
- the compound inhibits the reaction [AGT protein modified form results in increased expression of RPS6KB1 protein modified form] (PMID 25394677)
- the compound inhibits the reaction [AGT protein results in increased activity of RHOA protein] (PMID 24965170)
- the compound inhibits the reaction [AGT protein results in increased degradation of NFKBIA protein] (PMID 16257180)
- the compound inhibits the reaction [AGT protein results in increased phosphorylation of PPP1R12A protein] (PMID 24965170)
- the compound affects the reaction [Dietary Fats affects the expression of AGTR1A mRNA] (PMID 27260466)
- [Curcumin co-treated with the compound] inhibits the reaction [Benzo(a)pyrene results in increased activity of AHR protein] (PMID 25632966)
- the compound binds to and results in decreased activity of AHR protein (PMID 12884409, 15608132)
- the compound inhibits the reaction [[Benzo(a)pyrene binds to and results in increased activity of AHR protein] which results in increased expression of CYP1A1 protein] (PMID 12884409)
- the compound results in increased expression of and results in increased activity of AHR protein (PMID 17872969)
- the compound inhibits the reaction [Aluminum Chloride results in increased expression of AIF1 protein] (PMID 34614429)
- the compound inhibits the reaction [Rotenone results in increased expression of AIF1 protein] (PMID 34391968)
- the compound inhibits the reaction [Azoxymethane results in increased expression of AKR1B1 mRNA] (PMID 21355597)
- the compound inhibits the reaction [Azoxymethane results in increased expression of AKR1B1 protein] (PMID 21355597)
- [the compound co-treated with HMGB1 protein] results in increased expression of AKR1B10 mRNA (PMID 25979658)
- 6-chloro-2,3,4,9-tetrahydro-1H-carbazole-1-carboxamide inhibits the reaction [the compound inhibits the reaction [Doxorubicin results in decreased phosphorylation of AKT1 protein]] (PMID 26450947)
- PRKAA2 protein affects the reaction [the compound results in decreased phosphorylation of AKT1 protein] (PMID 25603053)
- PTPN11 protein affects the reaction [the compound inhibits the reaction [EGF protein results in increased phosphorylation of and results in increased activity of AKT1 protein]] (PMID 15849355)
- the compound inhibits the reaction [Cadmium Chloride results in increased phosphorylation of AKT1 protein] (PMID 27279585)
- the compound inhibits the reaction [Dietary Fats results in decreased expression of AKT1 mRNA] (PMID 27260466)
- the compound inhibits the reaction [Doxorubicin results in decreased phosphorylation of AKT1 protein] (PMID 26450947)
- the compound inhibits the reaction [FGF2 protein results in increased phosphorylation of AKT1 protein] (PMID 25290095)
- the compound inhibits the reaction [[Lipopolysaccharides co-treated with TLR4] results in increased phosphorylation of AKT1 protein] (PMID 22118570)
- the compound inhibits the reaction [Lipopolysaccharides results in increased phosphorylation of AKT1 protein] (PMID 22118570)
- the compound promotes the reaction [TSC2 gene mutant form results in decreased phosphorylation of AKT1 protein] (PMID 24304514)
- the compound promotes the reaction [Wortmannin results in decreased phosphorylation of AKT1 protein] (PMID 25603053)
- [the compound results in increased activity of SIRT1 protein] which results in increased phosphorylation of and results in increased activity of AKT1 protein (PMID 20370652)
- [Sirolimus co-treated with the compound] promotes the reaction [TSC2 gene mutant form results in decreased phosphorylation of AKT1 protein] (PMID 24304514)
- Sirolimus inhibits the reaction [the compound results in decreased phosphorylation of AKT1 protein] (PMID 24304514)
- SIRT1 protein affects the reaction [the compound results in decreased phosphorylation of AKT1 protein] (PMID 22137261)
- sirtinol inhibits the reaction [the compound inhibits the reaction [Doxorubicin results in decreased phosphorylation of AKT1 protein]] (PMID 26450947)
- Wortmannin promotes the reaction [the compound results in decreased phosphorylation of AKT1 protein] (PMID 22137261)
- the compound inhibits the reaction [Sirolimus inhibits the reaction [TSC2 gene mutant form results in decreased phosphorylation of AKT1S1 protein]] (PMID 24304514)
- the compound promotes the reaction [TSC2 gene mutant form results in decreased phosphorylation of AKT1S1 protein] (PMID 24304514)
- [Sirolimus co-treated with the compound] results in decreased phosphorylation of AKT1S1 protein (PMID 24304514)
- the compound inhibits the reaction [Ethanol results in decreased expression of ALB protein] (PMID 21086752)
- the compound inhibits the reaction [titanium dioxide results in increased expression of AOX3 mRNA] (PMID 31298478)
- the compound inhibits the reaction [titanium dioxide results in increased expression of APCS mRNA] (PMID 31298478)
- the compound inhibits the reaction [Dietary Fats affects the expression of APOA4 mRNA] (PMID 17086191)
- the compound inhibits the reaction [titanium dioxide results in decreased expression of APOA4 mRNA] (PMID 31298478)
- the compound inhibits the reaction [APP protein results in decreased expression of and results in decreased activity of SIRT1 protein] (PMID 24254769)
- the compound inhibits the reaction [APP protein results in increased phosphorylation of NFKBIA protein] (PMID 22118570)
- the compound inhibits the reaction [APP protein results in increased phosphorylation of STAT1 protein] (PMID 22118570)

Compound: Resveratrol (MeSH D000077185)
